MNXR178163: MALDEXPHOSPHORYL-RXN.c

Reaction: alpha-maltotetraose + phosphate = alpha-D-glucose 1-phosphate + CPD-1790
Not balanced or not checked.
Compounds:
- alpha-maltotetraose (MNXM1104617; chebi:61988), C24H42O21, charge 0, SMILES OC[C@H]1O[C@H](O[C@H]2[C@H](O)[C@@H](O)[C@@H](O[C@H]3[C@H](O)[C@@H](O)[C@@H](O[C@H]4[C@H](O)[C@@H](O)[C@@H](O)O[C@@H]4CO)O[C@@H]3CO)O[C@@H]2CO)[C@H](O)[C@@H](O)[C@@H]1O
- phosphate (MNXM9; chebi:43474), HO4P, charge -2, SMILES [H]OP(=O)([O-])[O-]
- alpha-D-glucose 1-phosphate (MNXM1364214; chebi:58601), C6H11O9P, charge -2, SMILES O=P([O-])([O-])O[C@H]1O[C@H](CO)[C@@H](O)[C@H](O)[C@H]1O
- CPD-1790 (MNXM507026; seedM:cpd28758)
EC numbers: 2.4.1.1 (glycogen phosphorylase)

The same reaction in each source database:
- ModelSEED rxn27981 (MALDEXPHOSPHORYL-RXN.c): Phosphate + Maltotetraose = Glucose-1-phosphate + CPD-1790
